# Azelastine H1-Antihistamine Immune Response Action Pathway (SMP0175128, PW176815)

Organism: Homo sapiens
Category: Metabolite Pathway / Drug Action

## Summary
Azelastine is a histamine H1-receptor antagonist used intranasally to treat allergic and vasomotor rhinitis and in an ophthalmic solution to treat allergic conjunctivitis. H1-antihistamines interfere with the agonist action of histamine at the H1 receptor and are administered to attenuate inflammatory process in order to treat conditions such as allergic rhinitis, allergic conjunctivitis, and urticaria. H1-antihistamines act on H1 receptors in T-cells to inhibit the immune response, in blood vessels to constrict dilated blood vessels, and in smooth muscles of lungs and intestines to relax those muscles. H1-antihistamines interfere with the agonist action of histamine at the H1 receptor and are administered to attenuate inflammatory process in order to treat conditions such as allergic rhinitis, allergic conjunctivitis, and urticaria. Reducing the activity of the NF-κB immune response transcription factor through the phospholipase C and the phosphatidylinositol (PIP2) signalling pathways also decreases antigen presentation and the expression of pro-inflammatory cytokines, cell adhesion molecules, and chemotactic factors. Furthermore, lowering calcium ion concentration leads to increased mast cell stability which reduces further histamine release. First-generation antihistamines readily cross the blood-brain barrier and cause sedation and other adverse central nervous system (CNS) effects (e.g. nervousness and insomnia). Second-generation antihistamines are more selective for H1-receptors of the peripheral nervous system (PNS) and do not cross the blood-brain barrier. Consequently, these newer drugs elicit fewer adverse drug reactions.

## Proteins
Nuclear factor NF-kappa-B p105 subunit (NFKB1, P19838); Inositol 1,4,5-trisphosphate receptor type 1 (ITPR1, Q14643); Protein kinase C alpha type (PRKCA, P17252); Voltage-dependent P/Q-type calcium channel subunit alpha-1A (CACNA1A, O00555); Voltage-dependent L-type calcium channel subunit beta-1 (CACNB1, Q02641); Voltage-dependent calcium channel subunit alpha-2/delta-2 (CACNA2D2, Q9NY47); Histamine H1 receptor (HRH1, P35367); Phospholipase

## Genes in the diagram
PRKCB, GNAQ, PLCB1

## Compounds and other labels in the diagram
Antigen; Azelastine; Calcium; diacylglycerol; Histamine; Inhibition; Inositol 1,4,5-trisphosphate; Phosphatidylinositol 4,5-bisphosphate; Protein

## References
PMID 22035879, PMID 7913608, PMID 2174351, PMID 29126136, PMID 11118617, PMID 10760467, PMID 9628581, PMID 7945203, PMID 7852357, PMID 7500840, PMID 11176968, PMID 10049321, PMID 8898206, PMID 1385409, PMID 1309651, PMID 7916667, PMID 9880589